Reactions recorded in ECMDB (Escherichia coli K-12 MG1655)

5-Carboxyamino-1-(5-phospho-D-ribosyl)imidazole + 5-carboxyamino-1-(5-phospho-D-ribosyl)imidazole <=> 5-Amino-1-(5-phospho-D-ribosyl)imidazole-4-carboxylate (R07405)
Heme + Water + Farnesyl pyrophosphate <=> Heme O + Pyrophosphate (R07411)
Adenosine triphosphate + L-Glutamate + Putrescine <=> ADP + Phosphate + gamma-Glutamyl-L-putrescine (R07414)
gamma-Glutamyl-L-putrescine + Water + Oxygen <=> gamma-Glutamyl-gamma-butyraldehyde + Ammonia + Hydrogen peroxide (R07415)
gamma-Glutamyl-gamma-butyraldehyde + NAD + Water <=> 4-(Glutamylamino) butanoate + NADH + Hydrogen ion (R07417)
gamma-Glutamyl-gamma-butyraldehyde + NADP + Water <=> 4-(Glutamylamino) butanoate + NADPH + Hydrogen ion (R07418)
C15810 + Adenosine triphosphate <=> C15813 + Pyrophosphate (R07459)
[Enzyme]-cysteine + L-Cysteine <=> [Enzyme]-S-sulfanylcysteine + L-Alanine (R07460)
C15815 + L-Tyrosine + Iminoglycine <=> 4-Methyl-5-(2-phosphoethyl)-thiazole (R07465)
Enzyme N6-(dihydrolipoyl)lysine + NAD <=> Enzyme N6-(lipoyl)lysine + NADH + Hydrogen ion (R07618)
Uridine diphosphate glucuronic acid + NAD <=> UDP-4-Keto-pyranose + Carbon dioxide + NADH + Hydrogen ion (R07658)
N10-Formyl-THF + Uridine 5''-diphospho-{beta}-4-deoxy-4-amino-L-arabinose <=> Tetrahydrofolic acid + Uridine 5''-diphospho-{beta}-4-deoxy-4-formamido-L-arabinose (R07660)
Uridine 5''-diphospho-{beta}-4-deoxy-4-formamido-L-arabinose + Di-trans,poly-cis-undecaprenyl phosphate <=> Undecaprenyl phosphate alpha-L-Ara4FN + Uridine 5'-diphosphate + 4-Amino-4-deoxy-alpha-L-arabinopyranosyl di-trans,octa-cis-undecaprenyl phosphate (R07661)
Protein N(pi)-phospho-L-histidine + Ascorbic acid <=> Protein histidine + L-Ascorbate 6-phosphate (R07671)
L-Ascorbate 6-phosphate + Water <=> 3-Dehydro-L-gulonate 6-phosphate (R07677)
Anthracene + Oxygen + 2 Hydrogen ion + 2 e- <=> Anthracene-9,10-dihydrodiol (R07687)
Phenylboronic acid + Oxygen <=> Phenol + Boric acid (R07697)
Aniline + Oxygen <=> Pyrocatechol + Ammonia (R07700)
Nitrobenzene + Oxygen <=> Pyrocatechol + Nitrite (R07706)
3-Oxooctadecanoyl-CoA + NADPH + Hydrogen ion <=> 3-Hydroxyoctadecanoyl-CoA + NADP (R07759)
Hexadecanoyl-[acp] + Malonyl-[acyl-carrier protein] <=> 3-Oxostearoyl-[acp] + Acyl-carrier protein + Carbon dioxide (R07762)
3-Oxostearoyl-[acp] + NADPH + Hydrogen ion <=> 3-Hydroxyoctadecanoyl-[acp] + NADP (R07763)
3-Hydroxyoctadecanoyl-[acp] <=> (2E)-Octadecenoyl-[acp] + Water (R07764)
(2E)-Octadecenoyl-[acp] + NADH + Hydrogen ion <=> Octadecanoyl-[acyl-carrier protein] + NAD (R07765)
Protein N6-(octanoyl)lysine + 2 Sulfur donor + 2 S-Adenosylmethionine <=> Protein N6-(lipoyl)lysine + 2 L-Methionine + 2 5'-Deoxyadenosine (R07767)
Octanoyl-[acp] + 2 Sulfur donor + 2 S-Adenosylmethionine <=> Lipoyl-[acp] + 2 L-Methionine + 2 5'-Deoxyadenosine (R07768)
Adenosine triphosphate + Lipoic acid <=> Pyrophosphate + Lipoyl-AMP (R07770)
Lipoyl-AMP + Apoprotein <=> Protein N6-(lipoyl)lysine + Adenosine monophosphate (R07771)
G13033 + Water <=> G08421 + N-Acetyl-b-D-galactosamine (R07809)
G06780 + Water <=> G08421 + N-Acetyl-b-D-galactosamine (R07810)
G13040 + Water <=> G09660 + D-Glucuronic acid (R07818)
3-Hydroxy-5-oxohexanoate + Acetyl-CoA <=> 3-Hydroxy-5-oxohexanoyl-CoA + Acetic acid (R07832)
Phosphatidylcholine + Water <=> 2-Acyl-sn-glycero-3-phosphocholine + alpha-Linolenic acid (R07860)
OPC6-CoA + Acetyl-CoA <=> Coenzyme A + 3-Oxo-OPC8-CoA (R07891)
OPC4-CoA + Acetyl-CoA <=> Coenzyme A + 3-Oxo-OPC6-CoA (R07895)
(+)-7-Isojasmonic acid CoA + Acetyl-CoA <=> Coenzyme A + 3-Oxo-OPC4-CoA (R07899)
(6Z,9Z,12Z,15Z,18Z,21Z)-3-Hydroxytetracosahexa-6,9,12,15,18,21-enoyl-CoA <=> (2E,6Z,9Z,12Z,15Z,18Z,21Z)-Tetracosahepta-2,6,9,12,15,18,21-enoyl-CoA + Water (R07935)
(6Z,9Z,12Z,15Z,18Z)-3-Hydroxytetracosapenta-6,9,12,15,18-enoyl-CoA <=> (2E,6Z,9Z,12Z,15Z,18Z)-Tetracosahexa-2,6,9,12,15,18-enoyl-CoA + Water (R07951)
Trinitrotoluene + 2 NADPH + 2 Hydrogen ion <=> 4-Hydroxylamino-2,6-dinitrotoluene + 2 NADP + Water (R08014)
Trinitrotoluene + 2 NADH + 2 Hydrogen ion <=> 4-Hydroxylamino-2,6-dinitrotoluene + 2 NAD + Water (R08017)
Trinitrotoluene + 2 NADH + 2 Hydrogen ion <=> 2-Hydroxylamino-4,6-dinitrotoluene + 2 NAD + Water (R08042)
D-Glucarate <=> 2-Dehydro-3-deoxy-D-glucarate + Water (R08056)
2 Guanosine triphosphate <=> 3',5'-Cyclic diGMP + 2 Pyrophosphate + Cyclic di-3',5'-guanylate (R08057)
7-Methyl-3-oxo-6-octenoyl-CoA + Coenzyme A <=> 5-Methylhex-4-enoyl-CoA + Acetyl-CoA (R08091)
(2E)-5-Methylhexa-2,4-dienoyl-CoA + Water <=> 3-Hydroxy-5-methylhex-4-enoyl-CoA (R08093)
3-Hydroxy-5-methylhex-4-enoyl-CoA + NAD <=> 5-Methyl-3-oxo-4-hexenoyl-CoA + NADH + Hydrogen ion (R08094)
5-Methyl-3-oxo-4-hexenoyl-CoA + Coenzyme A <=> 3-Methylcrotonyl-CoA + Acetyl-CoA (R08095)
5-Fluoromuconolactone + Water <=> 2-Maleylacetate + Hydrofluoric acid (R08120)
4-Fluoromuconolactone + Water <=> 2-Maleylacetate + Hydrofluoric acid (R08121)
Fructoselysine + Adenosine triphosphate <=> Fructoselysine 6-phosphate + ADP (R08124)
Fructoselysine 6-phosphate + Water <=> Lysine + D-Hexose 6-phosphate (R08125)
Luteolin 7-O-[beta-D-glucuronosyl-(1->2)-beta-D-glucuronide]-4'-O-beta-D-glucuronide + Water <=> Luteolin 7-O-[beta-D-glucuronosyl-(1->2)-beta-D-glucuronide] + D-Glucuronic acid (R08127)
Isochorismate + alpha-Ketoglutarate <=> 2-Succinyl-5-enolpyruvyl-6-hydroxy-3-cyclohexene-1-carboxylate + Carbon dioxide (R08165)
Isopentenyl pyrophosphate + NAD + Water <=> 1-Hydroxy-2-methyl-2-butenyl 4-diphosphate + NADH + Hydrogen ion (R08209)
Dimethylallylpyrophosphate + NAD + Water <=> 1-Hydroxy-2-methyl-2-butenyl 4-diphosphate + NADH + Hydrogen ion (R08210)
Adenosine triphosphate + L-Serine + tRNA(Sec) <=> Adenosine monophosphate + Pyrophosphate + L-Seryl-tRNA(Sec) (R08218)
L-Seryl-tRNA(Sec) + Phosphoroselenoic acid <=> L-Selenocysteinyl-tRNA(Sec) + Phosphate (R08219)
5'-Deoxy-5-fluorocytidine + Water <=> 5'-Deoxy-5-fluorouridine + Ammonia (R08221)
5'-Deoxy-5-fluorouridine + Phosphate <=> 5-FU + 5-Deoxyribose-1-phosphate (R08222)
5,6-Dihydro-5-fluorouracil + Water <=> alpha-Fluoro-beta-ureidopropionic acid (R08227)